EC 3.2.1.208: glucosylglycerate hydrolase

Class: Hydrolases (EC 3.-.-.-) > Glycosylases (EC 3.2.-.-) > Glycosidases, i.e. enzymes hydrolyzing O- and S-glycosyl compounds (EC 3.2.1.-)
Reaction catalysed:
- (2R)-2-O-(alpha-D-glucopyranosyl)-glycerate + H2O = (R)-glycerate + D-glucose
Rhea reactions: (2R)-2-O-(alpha-D-glucopyranosyl)-glycerate + H2O = (R)-glycerate + D-glucose (RHEA:32059)
Comments:
- The enzyme has been isolated from non-tuberculous mycobacteria (e.g. Mycobacterium hassiacum), which accumulate 2-O-(alpha-D-glucopyranosyl)-D-glycerate during growth under nitrogen deprivation.

Swiss-Prot proteins (1 in 1 organisms):
- Mycolicibacterium hassiacum (strain DSM 44199 / CIP 105218 / JCM 12690 / 3849) (Mycobacterium hassiacum): ggh (K5BDL0)
